Caption: Schematic representation of the potential implications of IFITM proteins in inhibiting SARS-CoV-2 entry at distinct stages of host cell trafficking. SARS-CoV-2 exploits host cells by entry through an endosomal or a non-endosomal pathway as seen in most enveloped viruses, and replicating in newly induced double membrane vesicles (DMVs) shielded from host immune responses, as a characteristic of the coronavirus family. After binding to the ACE2 receptor, an activation of the S protein by pH dependent or pH independent proteases (serine and cysteine-like) is required for an efficient fusion. IFITM1 is expressed mainly at the plasma membrane level, while IFITM3 is mainly intracellular being integrated in the membranes of the endosomal compartments. IFTIM genes overexpression and proteins can act as cellular inhibitors of the early phases of the viral infectious cycle such as the entry and the fusion steps. (Adapted after Smith et al. []).
Paper: Various interferon (IFN)-inducible transmembrane (IFITM) proteins for COVID-19, is there a role for the combination of mycophenolic acid and interferon?. Razieh Dowran, et al. Biochimie. 2020 Oct;177:50-52. PMC7426705, F2
Pathway figure: Potential implications of IFITM proteins in inhibiting SARS-CoV-2 entry at distinct stages of host cell trafficking
